Organism: Homo sapiens
Source: HGNC, mainclass

Members (7):
FBXO11, UBR1, UBR2, UBR3, UBR4, UBR5, UBR7

Category: Ubiquitin protein ligase E3 component n-recognins